Parallel pathways synchronize peripheral clocks to the LD cycle
Synchronization of the mammalian circadian timing system: Light can control peripheral clocks independently of the SCN clock. Jana Husse, et al. Bioessays. 2015 Oct;37(10):1119-1128. PMC5054915, F3

Parallel pathways synchronize peripheral clocks to the LD cycle. Light is the most important zeitgeber for circadian clocks and can reach peripheral clocks via several routes. In pathway 1, light from the retina reaches the SCN through the retino‐hypothalamic tract and entrains the SCN clock that then transmits the timing information to peripheral clocks along neuronal and/or endocrine pathways. Pathway 2 depicts additional routes for transmission of photic information that bypass the SCN clock and directly or indirectly reset peripheral clocks.
